Pathway: L-arginine biosynthesis
Organism: Staphylococcus aureus

Class: Amino-acid biosynthesis

Sub-pathway: L-arginine from L-ornithine and carbamoyl phosphate
Step 1 of 3: Ornithine carbamoyltransferase, gene argF, UniProt P0C6P3, EC 2.1.3.3
  carbamoyl phosphate + L-ornithine = L-citrulline + phosphate + H(+) [RHEA:19513]
  Location: Cytoplasm
  Function: Reversibly catalyzes the transfer of the carbamoyl group from carbamoyl phosphate (CP) to the N(epsilon) atom of ornithine (ORN) to produce L-citrulline.
